Reaction: H2O + 2-Aminobenzoyl-KLRASKQ-N-(2,4-dinitrophenyl)ethylenediamine <-> ASKQ-N-(2,4-dinitrophenyl)ethylenediamine + 2-Aminobenzoyl-KLR (SABIO-RK)

Homo sapiens: Serine endopeptidases (EC 3.4.21), KLK6 (Q92876). Source: Substrate specificity of human kallikrein 6: salt and glycosaminoglycan activation effects (PMID 16321973).
  H2O + 2-Aminobenzoyl-KLRASKQ-N-(2,4-dinitrophenyl)ethylenediamine => ASKQ-N-(2,4-dinitrophenyl)ethylenediamine + 2-Aminobenzoyl-KLR; recombinant; pH 7.5, 37 °C; kcat 4.6 s^-1, concentration(2-Aminobenzoyl-KLRASKQ-N-(2,4-dinitrophenyl)ethylenediamine) 1e-07 to 1e-05 M, kcat/Km(2-Aminobenzoyl-KLRASKQ-N-(2,4-dinitrophenyl)ethylenediamine) 3.833e+06 M^-1 s^-1, concentration(unknown compound) 7.5e-09 to 1.5e-08 M, Km(2-Aminobenzoyl-KLRASKQ-N-(2,4-dinitrophenyl)ethylenediamine) 1.2e-06 M
  H2O + 2-Aminobenzoyl-KLRASKQ-N-(2,4-dinitrophenyl)ethylenediamine => ASKQ-N-(2,4-dinitrophenyl)ethylenediamine + 2-Aminobenzoyl-KLR; recombinant; pH 9, 37 °C; concentration(unknown compound) 7.5e-09 to 1.5e-08 M, kcat/Km(2-Aminobenzoyl-KLRASKQ-N-(2,4-dinitrophenyl)ethylenediamine) 2.69e+05 M^-1 s^-1, Km(2-Aminobenzoyl-KLRASKQ-N-(2,4-dinitrophenyl)ethylenediamine) 2.6e-06 M, kcat 0.7 s^-1, concentration(2-Aminobenzoyl-KLRASKQ-N-(2,4-dinitrophenyl)ethylenediamine) 1e-07 to 1e-05 M